Citrate cycle (TCA cycle) in Clostridium luticellarii
Subsystem of Scott2024 - Genome-scale metabolic model of Clostridium luticellarii (BioModels MODEL2411260001), a genome-scale metabolic model of Clostridium luticellarii. It holds 6 reactions and 7 genes.
The model assigns no subsystems; reactions are grouped by the KEGG pathway of their KEGG reaction, so a group may be only a fragment of its pathway.

- ATP + Bicarbonate + Pyruvate → ADP + H+ + Oxaloacetate + Phosphate in the cytosol. Pyruvate carboxylase (EC 6.4.1.1), encoded by CLJU_RS18410 [PRR86952.1].
- ATP + Oxaloacetate → ADP + CO2 + Phosphoenolpyruvate in the cytosol. Phosphoenolpyruvate carboxykinase (EC 4.1.1.49), encoded by PRR86242.1.
- L-Malate + NAD+ ⇌ H+ + NADH + Oxaloacetate in the cytosol. Malate dehydrogenase (EC 1.1.1.37, 1.1.1.299), encoded by CLJU_RS12495 [PRR85912.1] or PRR86075.1.
- Acetyl-CoA + H2O + Oxaloacetate → Citrate + CoA + H+ in the cytosol. Citrate synthase (EC 2.3.3.16, 2.3.3.1, 2.3.3.3), encoded by PRR84440.1.
- Isocitrate + NAD+ ⇌ 2-Oxoglutarate + CO2 + NADH in the cytosol. Isocitrate dehydrogenase (NAD) (EC 1.1.1.286, 1.1.1.41), encoded by PRR84438.1.
- Fumarate + H2O ⇌ L-Malate in the cytosol. Fumarase (EC 4.2.1.2), encoded by CLJU_RS19990 [PRR86751.1].

Genes: CLJU_RS18410, PRR84438.1, PRR86242.1, CLJU_RS19990, CLJU_RS12495, PRR86075.1, PRR84440.1